Reaction: G10552 + UDP-N-acetyl-D-glucosamine <=> G10553 + UDP
KEGG reaction R06173

Equation
G10552 + UDP-N-acetyl-D-glucosamine <=> G10553 + UDP

Enzymes
undecaprenyldiphospho-muramoylpentapeptide beta-N-acetylglucosaminyltransferase (EC 2.4.1.227)

Orthologs
UDP-N-acetylglucosamine--N-acetylmuramyl-(pentapeptide) pyrophosphoryl-undecaprenol N-acetylglucosamine transferase (murG, K02563): Arabidopsis AT1G73740; E. coli murG

Comment
Same as: R05662
